Calcimycin
Cricetulus griseus, Comparative Toxicogenomics Database, MeSH D000001

Effects on cell and tissue processes:
- Calcimycin promotes the reaction [arsenite results in increased micronucleus organization], in CHO Cells (PMID 9057100)
